A biochemical reaction

[Equation]
(1S,4R)-Iso-dihydrocarvone + NADPH + Oxygen + H+ <=> (3S,6R)-6-Isopropenyl-3-methyl-2-oxo-oxepanone + NADP+ + H2O

[Compounds]
* H2O (C00001, H2O)
* NADPH (C00005, C21H30N7O17P3)
* NADP+ (C00006, C21H29N7O17P3)
* Oxygen (C00007, O2)
* H+ (C00080, H)
* (1S,4R)-Iso-dihydrocarvone (C11401, C10H16O)
* (3S,6R)-6-Isopropenyl-3-methyl-2-oxo-oxepanone (C11403, C10H16O2)

[Substrate-product pairs]
* NADPH / NADP+ (RC00001)
* (1S,4R)-Iso-dihydrocarvone / (3S,6R)-6-Isopropenyl-3-methyl-2-oxo-oxepanone (RC01504)

[Pathways]
* Limonene degradation (map00903)

Name of this reaction: NADPH:oxygen oxidoreductase
KEGG reaction R06388

[Enzymes]
* monocyclic monoterpene ketone monooxygenase (EC 1.14.13.105)

[Cross-references]
* RHEA: 52831
